# fnp1

Organism: Schizosaccharomyces pombe
Source: Gene Ontology annotations (PomBase)

Regulated targets (1):
- gtr2 (SPCC777.05), RagC/D GTPase Gtr2: target of GTPase activator activity, orthology

Regulator gene: SPAC30C2.07, folliculin complex subunit fnp1
